EC 3.4.24.86: ADAM 17 endopeptidase

Reaction catalysed:
- Narrow endopeptidase specificity. Cleaves Pro-Leu-Ala-Gln-Ala-|-Val-Arg-Ser-Ser-Ser in the membrane-bound, 26-kDa form of tumor necrosis factor alpha (TNFalpha). Similarly cleaves other membrane-anchored, cell-surface proteins to 'shed' the extracellular domains
Other names: TACE; tumor necrosis factor alpha-converting enzyme
Comments:
- In vivo, the cleavage of tumor necrosis factor alpha precursor releases the soluble, 17-kDa TNF-alpha, which induces inflammation.
- Belongs to peptidase family M12.
Class: Hydrolases (EC 3.-.-.-) > Acting on peptide bonds (peptidases) (EC 3.4.-.-) > Metalloendopeptidases (EC 3.4.24.-)
Cofactors recorded on its proteins: Zn(2+) (4)

Swiss-Prot proteins (4 in 4 organisms):
- Homo sapiens (Human): ADAM17 (P78536)
- Mus musculus (Mouse): Adam17 (Q9Z0F8)
- Rattus norvegicus (Rat): Adam17 (Q9Z1K9)
- Sus scrofa (Pig): ADAM17 (O77636)
